DIDO1 (death inducer-obliterator 1)
Signalling relations curated in SPIKE. Organism: Homo sapiens.

- Interacts with: HNRNPK (IP) [PMID 16189514, 16713569]; WWP2 (IP) [PMID 16713569]; WWP1 (IP) [PMID 16713569]; DVL3 (IP) [PMID 16189514]; SRSF1 (IP) [PMID 16189514]